Organism: Bacillus subtilis 168
Source: SubtiWiki

Genes in order:
1. arsR (BSU_25810): transcription repressor (ArsR family)
2. yqcK (BSU_25800): unknown
3. arsB (BSU_25790): arsenite exporter
4. arsC (BSU_25780): arsenate reductase

Repressed by: arsR
Sigma factor: sigA, sigF

Operon: arsR to arsC operon
